# Benzo[ghi]fluoranthene
KEGG compound C19342
Also called: 2,13-Benzofluoranthene

Properties:
* Formula: C18H10
* Exact mass: 226.0783
* Mol weight: 226.272

Cross-references:
* CAS: 203-12-3
* PubChem: 124490014
* ChEBI: 82401
